# SERTA domain-containing protein 2
KEGG ortholog K28479
Symbol: SERTAD2, TRIPBR2

## Genes in model organisms
  Homo sapiens (human): SERTAD2
